MNXR117098: 2-alkenal reductase [NAD(P)(+)]

Reaction: NAD(P) (MNXM137) + an n-alkanal (MNXM726972) = NAD(P)H (MNXM162231) + (2E)-fatty aldehyde (MNXM729144)
Not balanced or not checked.
Compounds:
- NAD(P) (MNXM137; metacycM:NAD-P-OR-NOP), C21H25N7O14P2*, charge -1, SMILES [*]O[C@@H]1[C@H](O)[C@@H](COP(=O)([O-])OP(=O)([O-])OC[C@H]2O[C@@H]([N+]3=CC=CC(C(N)=O)=C3)[C@H](O)[C@@H]2O)O[C@H]1N1C=NC2=C(N)N=CN=C21
- an n-alkanal (MNXM726972; chebi:12834), C3H5O*, charge 0, SMILES [*]CCC=O
- NAD(P)H (MNXM162231; metacycM:NADH-P-OR-NOP), C21H26N7O14P2*, charge -2, SMILES [*]O[C@@H]1[C@H](O)[C@@H](COP(=O)([O-])OP(=O)([O-])OC[C@H]2O[C@@H](N3C=CCC(C(N)=O)=C3)[C@H](O)[C@@H]2O)O[C@H]1N1C=NC2=C1N=CN=C2N
- (2E)-fatty aldehyde (MNXM729144; chebi:84588), C3H3O*, charge 0, SMILES [*]/C=C/C=O
EC numbers: 1.3.1.74 (2-alkenal reductase [NAD(P)(+)])

The same reaction in each source database:
- MetaCyc RXN-11696: a 1-alkanal + NAD(P)+ <= an alk-2-enal + NAD(P)H + H+
